Type: small molecule
Organism: Homo sapiens

Curated causal relations that act on it:
ACADVL (Very long-chain acyl-CoA dehydrogenase, mitochondrial) down-regulates the quantity of [this small molecule] by chemical modification.
  Evidence (PMID 20490924; Homo sapiens): VLCAD is a dimer of two identical subunits bound to the inner mitochondrial membrane (Fig. 1) and accepts long chain acyl-CoAs as substrate (Fig. 4a).The different ACADs catalyze the following reaction: acyl-CoA + FAD - trans-2-enoyl-CoA + FADH2

CPT1A (Carnitine O-palmitoyltransferase 1, liver isoform) down-regulates the quantity of [this small molecule] by chemical modification.
  Evidence (PMID 14517221; Homo sapiens): Carnitine palmitoyltransferase 1A (CPT1A) is the key regulatory enzyme of hepatic long-chain fatty acid beta-oxidation. The first component of this system is CPT1, an integral mitochondrial outer membrane protein, which catalyzes the transfer of long-chain acyl group of the acyl-CoA ester to carnitine. CPT1 is tightly regulated by its physiological inhibitor malonyl-CoA, the first intermediate in fatty acid biosynthesis. Three CPT1 isoforms with various tissue distribution and encoded by distinct genes have been identified (1., 2.): a liver (CPT1A or L-CPT1) (8.), a muscle (CPT1B or M-CPT1) (9.), and a brain isoform (CPT1C).

CPT1B (Carnitine O-palmitoyltransferase 1, muscle isoform) down-regulates the quantity of [this small molecule] by chemical modification.
  Evidence (PMID 14517221; Homo sapiens): Carnitine palmitoyltransferase 1A (CPT1A) is the key regulatory enzyme of hepatic long-chain fatty acid beta-oxidation. The first component of this system is CPT1, an integral mitochondrial outer membrane protein, which catalyzes the transfer of long-chain acyl group of the acyl-CoA ester to carnitine. CPT1 is tightly regulated by its physiological inhibitor malonyl-CoA, the first intermediate in fatty acid biosynthesis. Three CPT1 isoforms with various tissue distribution and encoded by distinct genes have been identified (1., 2.): a liver (CPT1A or L-CPT1) (8.), a muscle (CPT1B or M-CPT1) (9.), and a brain isoform (CPT1C).

CPT1C (Palmitoyl thioesterase CPT1C) down-regulates the quantity of [this small molecule] by chemical modification.
  Evidence (PMID 14517221; Homo sapiens): Carnitine palmitoyltransferase 1A (CPT1A) is the key regulatory enzyme of hepatic long-chain fatty acid beta-oxidation. The first component of this system is CPT1, an integral mitochondrial outer membrane protein, which catalyzes the transfer of long-chain acyl group of the acyl-CoA ester to carnitine. CPT1 is tightly regulated by its physiological inhibitor malonyl-CoA, the first intermediate in fatty acid biosynthesis. Three CPT1 isoforms with various tissue distribution and encoded by distinct genes have been identified (1., 2.): a liver (CPT1A or L-CPT1) (8.), a muscle (CPT1B or M-CPT1) (9.), and a brain isoform (CPT1C).

Regulated entity: palmitoyl-CoA(4-)
Identifier: CHEBI:57379